# C3b-C5a:*-O5a:C2b+N3a-C2b+N1a; N3a-N1a:*-*:C3b-C5a
KEGG reaction class RC01345 (atom-type changes at the reaction centre, the different atoms and the matched atoms)

## Substrate-product pairs
* Acrylamide / Acrylonitrile

## Reactions
* Acrylamide <=> Acrylonitrile + H2O (R05379)

## Pathways
* Styrene degradation (rn00643)
* Microbial metabolism in diverse environments (rn01120)

## Orthologs
* nitrile hydratase subunit alpha [EC:4.2.1.84] (K01721)
* nitrile hydratase subunit beta [EC:4.2.1.84] (K20807)
